RHEA:50856: (5Z,8Z,11Z,14Z)-eicosatetraenoate + AH2 + O2 = (15R)-hydroxy-(5Z,8Z,11Z,13E)-eicosatetraenoate + A + H2O

Left side:
- (5Z,8Z,11Z,14Z)-eicosatetraenoate [arachidonate]: CHEBI:32395; formula C20H31O2, charge -1; SMILES CCCCC/C=C\C/C=C\C/C=C\C/C=C\CCCC(=O)[O-]
- AH2 [hydrogen donor]: CHEBI:17499; formula H2R, charge 0; SMILES [H]*[H]
- O2 [dioxygen]: CHEBI:15379; formula O2, charge 0; SMILES O=O
Right side:
- (15R)-hydroxy-(5Z,8Z,11Z,13E)-eicosatetraenoate [15(R)-HETE(1−)]: CHEBI:78837; formula C20H31O3, charge -1; SMILES CCCCC[C@@H](O)/C=C/C=C\C/C=C\C/C=C\CCCC(=O)[O-]
- A [hydrogen acceptor]: CHEBI:13193; formula R, charge 0; SMILES *
- H2O [water]: CHEBI:15377; formula H2O, charge 0; SMILES O
Reaction SMILES (left to right): CCCCC/C=C\C/C=C\C/C=C\C/C=C\CCCC(=O)[O-].[H]*[H].O=O>>CCCCC[C@@H](O)/C=C/C=C\C/C=C\C/C=C\CCCC(=O)[O-].*.[H]O[H]
Status: approved, chemically balanced.

Enzymes curated in Swiss-Prot (9 proteins, 9 organisms):
- Homo sapiens (Human): PTGS2, Prostaglandin G/H synthase 2 (P35354; physiological direction left-to-right; experimental; PMID:11034610, PMID:11192938)
- Bos taurus (Bovine): PTGS2, Prostaglandin G/H synthase 2 (O62698; physiological direction left-to-right; by similarity)
- Cavia porcellus (Guinea pig): PTGS2, Prostaglandin G/H synthase 2 (P70682; physiological direction left-to-right; by similarity)
- Equus caballus (Horse): PTGS2, Prostaglandin G/H synthase 2 (O19183; physiological direction left-to-right; by similarity)
- Mus musculus (Mouse): Ptgs2, Prostaglandin G/H synthase 2 (Q05769; physiological direction left-to-right; by similarity)
- Neogale vison (American mink) (Mustela vison): PTGS2, Prostaglandin G/H synthase 2 (O62725; physiological direction left-to-right; by similarity)
- Oryctolagus cuniculus (Rabbit): PTGS2, Prostaglandin G/H synthase 2 (O02768; physiological direction left-to-right; by similarity)
- Ovis aries (Sheep): PTGS2, Prostaglandin G/H synthase 2 (P79208; physiological direction left-to-right; by similarity)
- Rattus norvegicus (Rat): Ptgs2, Prostaglandin G/H synthase 2 (P35355; physiological direction left-to-right; by similarity)

Literature: PMID:11192938, PMID:11034610
